lead tetraacetate
Mus musculus, Comparative Toxicogenomics Database, MeSH C029433

Lead tetraacetate results in decreased expression of mRNA:
- App, Mapt, Nrxn1, Prnp, Syp, Tubb3 (PMID 20865013)
